# tripeptide aminopeptidase
EC 3.4.11.4
Class: Hydrolases > Acting on peptide bonds (peptidases) > Aminopeptidases
Also called: tripeptidase; aminotripeptidase; aminoexotripeptidase; lymphopeptidase; imidoendopeptidase; peptidase B; alanine-phenylalanine-proline arylamidase; peptidase T

## Reaction
  Release of the N-terminal residue from a tripeptide

## Comment
  A zinc enzyme, widely distributed in mammalian tissues. Formerly EC 3.4.1.3

## Orthologs
  tripeptide aminopeptidase (pepT, K01258): E. coli pepT

## History
  EC 3.4.11.4 created 1961 as EC 3.4.1.3, transferred 1972 to EC 3.4.11.4

## References
  Doumeng C and Maroux S. Aminotripeptidase, a cytosol enzyme from rabbit intestinal mucosa. Biochem J 177:801-8 (1979) PMID:109082
  Sachs L and Marks N. A highly specific aminotripeptidase of rat brain cytosol. Substrate specificity and effects of inhibitors. Biochim Biophys Acta 706:229-38 (1982) PMID:7126601
